Candidate Homo sapiens genes, from OCR of the figure and alias matching: RHO, SCAP, KLHL27, HMGCR, LDLR
Candidate Mus musculus genes, from OCR of the figure and alias matching: Rho, Scap, Ipp, ras, Hmgcr, Ldlr

Caption: The mevalonate pathway and its transcriptional regulation. The mevalonate pathway begins with the end-product of glycolysis, acetyl-CoA, which is metabolized through several enzymatic steps to mevalonate, IPP, GPP, FPP, GGPP and cholesterol. Both FPP and GGPP can be post-translationally added to proteins, especially small monomeric GTPases (such as Ras, Rho, or Rac). Cholesterol is produced by cells via the mevalonate pathway or LDLR-mediated LDL endocytosis from the serum. When intracellular cholesterol levels are low, SCAP mediates the translocation of SREBP2 to the Golgi apparatus, where it is cleaved by proteases. The active N-terminal fragment is released and translocated to the nucleus, where it binds to the SRE regions of the HMGCR and LDLR promoters to induce gene expression. The inhibitory feedback mechanism mediated by cholesterol is indicated in blue. The mevalonate pathway can be blocked by statins
Paper: Statins: a repurposed drug to fight cancer. Wen Jiang, et al. J Exp Clin Cancer Res. 2021;40:241. PMC8306262, F3
Pathway figure: Statins: a repurposed drug to fight cancer
